MNXR204908: reaction in the MetaNetX namespace

Reaction: 2 PMF [side 1] + alpha-D-galactose [side 1] = 2 PMF [side 2] + alpha-D-galactose [side 2]
Mass and charge balanced. Transport between compartments.

The same reaction in each source database:
- VMH GALt2_2: 2 h [extracellular] + D-Galactose [extracellular] => 2 h [cytosol] + D-Galactose [cytosol]
- VMH GALt2_2i: 2 h [extracellular] + D-Galactose [extracellular] => 2 h [cytosol] + D-Galactose [cytosol]
- VMH GALt2_2ipp: 2 h [periplasm] + D-Galactose [periplasm] => 2 h [cytosol] + D-Galactose [cytosol]
- VMH GALt2_2pp: 2 h [periplasm] + D-Galactose [periplasm] => 2 h [cytosol] + D-Galactose [cytosol]
